L-methionine biosynthesis via de novo pathway in Desulfovibrio desulfuricans (strain ATCC 27774 / DSM 6949 / MB)

Class: Amino-acid biosynthesis

Sub-pathway: O-acetyl-L-homoserine from L-homoserine
Step 1 of 1: Homoserine O-acetyltransferase, gene metAA (Ddes_1078), UniProt B8IZQ7, EC 2.3.1.31
  L-homoserine + acetyl-CoA = O-acetyl-L-homoserine + CoA [RHEA:13701]
  Location: Cytoplasm
  Function: Transfers an acetyl group from acetyl-CoA to L-homoserine, forming acetyl-L-homoserine.
  Evidence for the pathway: by sequence model
